Protein: cwg2
Species: Schizosaccharomyces pombe
Database: Gene Ontology annotations (PomBase)
Regulator gene: SPAC2E1P5.04c, geranylgeranyltransferase type 1 beta subunit Cwg2

Targets (1):
- rho1 (SPAC1F7.04), Rho family GTPase Rho1: target of CAAX-protein geranylgeranyltransferase activity, direct assay, PMID 9781874
